Isopentenyl diphosphate biosynthesis via DXP pathway in Campylobacter jejuni subsp. jejuni serotype O:6 (strain 81116 / NCTC 11828)

Class: Isoprenoid biosynthesis

Sub-pathway: isopentenyl diphosphate from 1-deoxy-D-xylulose 5-phosphate
Step 1 of 6: 1-deoxy-D-xylulose 5-phosphate reductoisomerase, gene dxr (C8J_1262), UniProt A8FN24, EC 1.1.1.267
  1-deoxy-D-xylulose 5-phosphate + NADPH + H(+) => 2-C-methyl-D-erythritol 4-phosphate + NADP(+) [RHEA:13717]
  Cofactors: Mg(2+), Mn(2+)
  Evidence for the pathway: by sequence model
Step 2 of 6: Bifunctional enzyme IspD/IspF, gene ispDF (C8J_1508), UniProt A8FNR8, EC 2.7.7.60, 4.6.1.12
  2-C-methyl-D-erythritol 4-phosphate + CTP + H(+) = 4-CDP-2-C-methyl-D-erythritol + diphosphate [RHEA:13429]
  4-CDP-2-C-methyl-D-erythritol 2-phosphate = 2-C-methyl-D-erythritol 2,4-cyclic diphosphate + CMP [RHEA:23864]
  Cofactors: a divalent metal cation
  Evidence for the pathway: by sequence model
Step 3 of 6: 4-diphosphocytidyl-2-C-methyl-D-erythritol kinase, gene ispE (C8J_1045), UniProt A8FMF7, EC 2.7.1.148
  4-CDP-2-C-methyl-D-erythritol + ATP = 4-CDP-2-C-methyl-D-erythritol 2-phosphate + ADP + H(+) [RHEA:18437]
  Function: Catalyzes the phosphorylation of the position 2 hydroxy group of 4-diphosphocytidyl-2C-methyl-D-erythritol.
  Evidence for the pathway: by sequence model
Step 4 of 6: Bifunctional enzyme IspD/IspF, gene ispDF (C8J_1508), UniProt A8FNR8, EC 2.7.7.60, 4.6.1.12
  2-C-methyl-D-erythritol 4-phosphate + CTP + H(+) = 4-CDP-2-C-methyl-D-erythritol + diphosphate [RHEA:13429]
  4-CDP-2-C-methyl-D-erythritol 2-phosphate = 2-C-methyl-D-erythritol 2,4-cyclic diphosphate + CMP [RHEA:23864]
  Cofactors: a divalent metal cation
  Evidence for the pathway: by sequence model
Step 5 of 6: 4-hydroxy-3-methylbut-2-en-1-yl diphosphate synthase (flavodoxin), gene ispG (C8J_0654), UniProt A8FLB6, EC 1.17.7.3
  (2E)-4-hydroxy-3-methylbut-2-enyl diphosphate + oxidized [flavodoxin] + H2O + 2 H(+) = 2-C-methyl-D-erythritol 2,4-cyclic diphosphate + reduced [flavodoxin] [RHEA:43604]
  Cofactors: [4Fe-4S] cluster
  Function: Converts 2C-methyl-D-erythritol 2,4-cyclodiphosphate (ME-2,4cPP) into 1-hydroxy-2-methyl-2-(E)-butenyl 4-diphosphate.
  Evidence for the pathway: by sequence model
Step 6 of 6: 4-hydroxy-3-methylbut-2-enyl diphosphate reductase, gene ispH (C8J_0831), UniProt A8FLU3, EC 1.17.7.4
  isopentenyl diphosphate + 2 oxidized [2Fe-2S]-[ferredoxin] + H2O = (2E)-4-hydroxy-3-methylbut-2-enyl diphosphate + 2 reduced [2Fe-2S]-[ferredoxin] + 2 H(+) [RHEA:24488]
  dimethylallyl diphosphate + 2 oxidized [2Fe-2S]-[ferredoxin] + H2O = (2E)-4-hydroxy-3-methylbut-2-enyl diphosphate + 2 reduced [2Fe-2S]-[ferredoxin] + 2 H(+) [RHEA:24825]
  Cofactors: [4Fe-4S] cluster
  Evidence for the pathway: by sequence model
